A KEGG ortholog group

Reactions catalysed:
- Hydrogen sulfide + Protein dithiol + 2 p-Benzoquinone <=> Protein-trisulfide + 2 Hydroquinone (R13227)

Pathways:
- Sulfur metabolism (map00920)
- Metabolic pathways (map01100)
- Microbial metabolism in diverse environments (map01120)
- Sulfur cycle (map01320)

Modules:
- Dissimilatory sulfate reduction, sulfate => H2S (M00596)

Name of this ortholog: [DsrC]-trisulfide reductase subunit O
KEGG ortholog K27190
Symbol: dsrO

Cross-references:
- COG: COG0437

References:
- Pott AS and Dahl C. Sirohaem sulfite reductase and other proteins encoded by genes at the dsr locus of Chromatium vinosum are involved in the oxidation of intracellular sulfur. Microbiology 144 ( Pt 7):1881-94 (1998) PMID:9695921
- Venceslau SS et al. The "bacterial heterodisulfide" DsrC is a key protein in dissimilatory sulfur metabolism. Biochim Biophys Acta 1837:1148-64 (2014) doi:10.1016/j.bbabio.2014.03.007
